Relations of Homo sapiens PET100 in Comparative Toxicogenomics Database, through Pathway Commons

PET100 is affected by Lactic Acid [PMID 30851411]; acrylamide [PMID 32763439]; avobenzone [PMID 31016361]; bisphenol A [PMID 30903817]; chloropicrin [PMID 26352163]; temozolomide [PMID 31758290]; valproic acid [PMID 25979313, 29154799].